Regulated operon: spo0B-obg
Species: Bacillus subtilis 168
Database: DBTBS 4.1

Genes
Genes Synonyms Direction Genome position Function COG ID
spo0B spo0D - 2853981..2854559 COG3290T
obg
- 2852661..2853947 COG0536R

Operon evidence: S1 protection
Reference: Trach K & Hoch JA (1989)
Comments: Readthrough, antitermination, or RNA processing may occur, leading to a spo0B-obg-pheBA transcript. The S1 protection assay showed that termination occurs at the indicated stem-loop.

Promoters

Binding factor Regulation Location Absolute position Binding seq.(cis-element) Experimental evidence
SigA Promoter -50:+17 2854595..2854661 GGAAAAACAATTGTTTTTCTAACAAAGCCTTCTCTGTTATAATTCATAATACACACTTATACAGACT Trach K, et al. (1989): S1

Terminator

Terminator sequence Absolute position Position from stop codon Free energy [kcal/mol] Downstream of
TGAAAAGAGAGCCTGGTGCCAGGCTCTCTATTTTAAAGGGGGGAT
     >>>>>>>>>>    <<<<<<<<<<
2852621..2852644
17..40
-20.5
obg
